schizandrin C
Mus musculus, Comparative Toxicogenomics Database, MeSH C031409

Schizandrin C results in decreased activity of protein:
- Cyp1a2, Cyp2e1, Cyp3a11 (PMID 25753323)

Effects on cell and tissue processes:
- schizandrin C inhibits the reaction [Acetaminophen results in decreased glutathione biosynthetic process], in Liver (PMID 25753323)
